MNXR168072: reaction in the MetaNetX namespace

Reaction: (3R)-hydroxydecanoyl-[ACP] (MNXM1091249) = (2E)-decenoyl-[ACP] (MNXM1091250) + H2O (WATER)
Not balanced or not checked.
Compounds:
- (3R)-hydroxydecanoyl-[ACP] (MNXM1091249; rheaG:9638)
- (2E)-decenoyl-[ACP] (MNXM1091250; rheaG:9639)
- H2O (WATER; mnx:WATER), H2O, charge 0, SMILES [H]O[H]

The same reaction in each source database:
- Rhea 41860: (3R)-hydroxydecanoyl-[ACP] = (2E)-decenoyl-[ACP] + H2O
